a 5'-end (N(7)-methyl 5'-triphosphoguanosine)-(2'-O-methyladenylyl)-adenylyl-cytidylyl-adenosine in mRNA (cpd43079) in ModelSEED biochemistry

Formed in:
- 2 S-Adenosyl-L-methionine + a 5'-end (5'-triphosphoguanosine)-adenylyl-adenylyl-cytidylyl-adenosine in mRNA <=> 2 S-Adenosyl-homocysteine + H+ + a 5'-end (N(7)-methyl 5'-triphosphoguanosine)-(2'-O-methyladenylyl)-adenylyl-cytidylyl-adenosine in mRNA (rxn55850)
- S-Adenosyl-L-methionine + a 5'-end (5'-triphosphoguanosine)-(2'-O-methyladenylyl)-adenylyl-cytidylyl-adenosine in mRNA <=> S-Adenosyl-homocysteine + a 5'-end (N(7)-methyl 5'-triphosphoguanosine)-(2'-O-methyladenylyl)-adenylyl-cytidylyl-adenosine in mRNA (rxn55863)